Reactions of EC class 6.4.1 outside named pathways (BKMS-react)

- 2-oxoglutarate carboxylase (EC 6.4.1.7): ATP + 2-oxoglutarate + HCO3- = ADP + phosphate + oxalosuccinate
   note: natural substrates
   ids: KEGG R08201; BRENDA BR48777
- coenzyme F430 synthetase (EC 6.4.1.9): 15,17(3)-Seco-F430-17(3)-acid + ATP <=> Coenzyme F430 + ADP + Orthophosphate
   note: natural substrates
   ids: BRENDA BR52067
- acetyl-CoA carboxylase (EC 6.4.1.2); propionyl-CoA carboxylase (EC 6.4.1.3): ATP + butyryl-CoA + HCO3- = ADP + ethylmalonyl-CoA + phosphate
   note: possibly two-step reaction (similar to R00742 or R04385+R04386); natural substrates
   ids: KEGG R08924; BRENDA BS37527
- acetone carboxylase (EC 6.4.1.6): butan-2-one + hydrogencarbonate + ATP + H2O = 3-oxopentanoate + AMP + phosphate + H+
   note: natural substrates
   ids: MetaCyc RXN-17566
- acetyl-CoA carboxylase (EC 6.4.1.2): ATP + propionyl-CoA + HCO3- + H+ = ADP + succinyl-CoA + phosphate
   note: natural substrates
   ids: BRENDA BS380534
- acetyl-CoA carboxylase (EC 6.4.1.2): ATP + butyryl-CoA + HCO3- + H+ = ADP + glutaryl-CoA + phosphate
   note: natural substrates
   ids: BRENDA BS380476
- acetyl-CoA carboxylase (EC 6.4.1.2); propionyl-CoA carboxylase (EC 6.4.1.3): ATP + propionyl-CoA + HCO3- = ADP + phosphate + methylmalonyl-CoA
   note: natural substrates
   ids: BRENDA BS37528
- acetone carboxylase (EC 6.4.1.6): butanone + CO2 + ATP + H2O = 3-oxopentanoate + AMP + phosphate
   note: natural substrates
   ids: BRENDA BS232556